A human gene variant entry

Variations
  mutations; OmimVar: 611935

Networks
  Cobalamin transport and metabolism (nt06538)

Diseases
  Methylmalonic aciduria and homocystinuria (H02221)

The variant described above: MMADHC deficiency
KEGG variant 27249v1, Homo sapiens
Type: Loss of function
Gene: MMADHC  metabolism of cobalamin associated D

References
  Stucki M et al. Molecular mechanisms leading to three different phenotypes in the cblD defect of intracellular cobalamin metabolism. Hum Mol Genet 21:1410-8 (2012) PMID:22156578
